PSD1, phosphatidylserine decarboxylase 1 (Saccharomyces cerevisiae S288c)

Lipid-related gene in the LIPID MAPS Proteome Database (LMP007337). Gene ID 855552. UniProt P39006.

Synonyms: -
EC Number: 4.1.1.65
Catalytic Activity: Phosphatidyl-L-serine = phosphatidylethanolamine + CO(2).
Cofactor: Name=pyruvoyl group; Xref=ChEBI:CHEBI:45360;
Function: May be involved in the regulation of phospholipid biosynthesis and interorganelle trafficking of phosphatidylserine.
Pathway: Phospholipid metabolism; phosphatidylethanolamine biosynthesis; phosphatidylethanolamine from CDP-diacylglycerol: step 2/2.
Similarity: Belongs to the phosphatidylserine decarboxylase family. {ECO:0000305}.
Subcellular Location: Mitochondrion inner membrane {ECO:0000269 PubMed:14562095, ECO:0000269 PubMed:14576278}.
KEGG pathways: Glycerophospholipid metabolism
GO function: phosphatidylserine decarboxylase activity (IMP)
GO process: phosphatidylcholine biosynthetic process (IDA); phosphatidylethanolamine biosynthetic process (IEA); positive regulation of mitochondrial fusion (IMP); positive regulation of protein processing (IMP)
GO component: integral component of mitochondrial inner membrane (IDA)
Domains: Phosphatidylserine decarboxylase-related